SHOX2 (Homo sapiens): relations recorded in Comparative Toxicogenomics Database
Pathway Commons computed the links between genes from records about chemicals. Many just mean that two genes share a chemical or a treatment in the cited papers.

SHOX2 has its expression controlled by NOG [PMID 27188386]; TGFB1 [PMID 30165855].
SHOX2 has its state changed by CCND1; CDK4.
SHOX2 is affected by 17beta-estradiol [PMID 30165855]; 2-methylcholine [PMID 21179406]; 4,4'-sulfonyldiphenol [PMID 31601247]; Resveratrol [PMID 23557933]; aflatoxin B1 [PMID 27153756]; all-trans-retinoic acid [PMID 21934132, 33167477]; aristolochic acid A [PMID 33212167]; arsenite(3-) [PMID 23974009]; benzo[a]pyrene [PMID 27901495]; bisphenol A [PMID 31601247]; calcitriol [PMID 26485663]; cisplatin [PMID 27392435, 27594783]; dorsomorphin [PMID 27188386]; fulvestrant [PMID 31601247]; genistein [PMID 15256057]; hydralazine [PMID 17183730]; methotrexate [PMID 24449571]; palbociclib [PMID 22094256]; polychlorobiphenyl [PMID 21334430]; sodium arsenite [PMID 28589171]; triclosan [PMID 30510588]; valproic acid [PMID 17183730, 23179753, 25979313, 27188386]; vorinostat [PMID 26272509, 27188386].